Causal activity model. Organism: Homo sapiens.

1. receptor ligand activity, enabled by SEMA6D [sequence similarity: GO_REF:0000024]
   input: TREM2 [GO_REF:0000024]; PLXNA1 [GO_REF:0000024]
   part of: semaphorin-plexin signaling pathway (part of T cell activation via T cell receptor contact with antigen bound to MHC molecule on antigen presenting cell) [GO_REF:0000024]
   directly positively regulates (+) step 2 (semaphorin receptor complex semaphorin receptor activity) [sequence similarity: GO_REF:0000024]
2. semaphorin receptor activity, enabled by semaphorin receptor complex (made of PLXNA1, TREM2) [direct assay: PMID 16715077]
   input: TYROBP [GO_REF:0000024]
   occurs in: plasma membrane (part of dendritic cell) [PMID 16715077]
   part of: semaphorin-plexin signaling pathway (part of T cell activation via T cell receptor contact with antigen bound to MHC molecule on antigen presenting cell) [PMID 16715077]
   directly positively regulates (+) step 3 (TYROBP protein-macromolecule adaptor activity) [direct assay: PMID 16715077]
3. protein-macromolecule adaptor activity, enabled by TYROBP [sequence similarity: GO_REF:0000024]
   occurs in: plasma membrane (part of dendritic cell) [PMID 26358190]
   part of: T cell activation via T cell receptor contact with antigen bound to MHC molecule on antigen presenting cell [GO_REF:0000024]

Gene products: PLXNA1, SEMA6D, TREM2, TYROBP

Model: TREM2 activated by SEMA6D:PLXN1A in dendritic cell. (Human)